Organism: Pseudomonas aeruginosa (strain ATCC 15692 / DSM 22644 / CIP 104116 / JCM 14847 / LMG 12228 / 1C / PRS 101 / PAO1)

Sub-pathway: AMP from IMP
Step 1 of 2: Adenylosuccinate synthetase, gene purA (PA4938), UniProt Q9HUM6, EC 6.3.4.4
  IMP + L-aspartate + GTP = N(6)-(1,2-dicarboxyethyl)-AMP + GDP + phosphate + 2 H(+) [RHEA:15753]
  Cofactors: Mg(2+)
  Location: Cytoplasm
  Function: Plays an important role in the de novo pathway of purine nucleotide biosynthesis. Catalyzes the first committed step in the biosynthesis of AMP from IMP.
  Evidence for the pathway: by sequence model
Step 2 of 2: Adenylosuccinate lyase, gene purB (PA2629), UniProt Q9I0K9, EC 4.3.2.2
  N(6)-(1,2-dicarboxyethyl)-AMP => fumarate + AMP [RHEA:16853]
  (2S)-2-[5-amino-1-(5-phospho-beta-D-ribosyl)imidazole-4-carboxamido]succinate => 5-amino-1-(5-phospho-beta-D-ribosyl)imidazole-4-carboxamide + fumarate [RHEA:23920]

Pathway: AMP biosynthesis via de novo pathway (purine metabolism) in Pseudomonas aeruginosa (strain ATCC 15692 / DSM 22644 / CIP 104116 / JCM 14847 / LMG 12228 / 1C / PRS 101 / PAO1).
